inositol oxygenase
KEGG ortholog K00469
Symbol: MIOX
EC: 1.13.99.1

[Reactions catalysed]
* myo-Inositol + Oxygen <=> D-Glucuronate + H2O (R01184)

[Pathways]
* Ascorbate and aldarate metabolism (map00053)
* Inositol phosphate metabolism (map00562)
* Metabolic pathways (map01100)
* Biosynthesis of nucleotide sugars (map01250)

[Modules]
* UDP-GlcA biosynthesis, myo-inositol => GlcA => UDP-GlcA (M00994)

[Functional classification]
* Enzymes > 1. Oxidoreductases > 1.13  Acting on single donors with incorporation of molecular oxygen (oxygenases) > 1.13.99  Miscellaneous > 1.13.99.1  inositol oxygenase

[Genes in model organisms]
* Homo sapiens (human): MIOX
* Mus musculus (house mouse): Miox
* Drosophila melanogaster (fruit fly): Miox
* Caenorhabditis elegans (nematode): C54E4.5
* Arabidopsis thaliana (thale cress): MIOX1, MIOX2, MIOX4, MIOX5
* Rattus norvegicus (rat): Miox
* Danio rerio (zebrafish): miox
* Oryza sativa japonica (Japanese rice): P0456F09.5

[Cross-references]
* GO: 0050113

[References]
* Arner RJ et al. myo-Inositol oxygenase: molecular cloning and expression of a unique enzyme that oxidizes myo-inositol and D-chiro-inositol. Biochem J 360:313-20 (2001) doi:10.1042/bj3600313
